OptFlux repository model iTO977: Pyridoxine (vitamin B6) metabolism
Organism: Saccharomyces cerevisiae S288C
10 reactions and 5 genes.

- L-glutamate_C5H9NO4 + 2-oxo-3-hydroxy-4-phosphobutanoate_C4H7O8P ⇌ O-phospho-4-hydroxy-L-threonine_C4H10NO7P + 2-oxoglutarate_C5H6O5 in the cytoplasm. Phosphoserine aminotransferase (EC 2.6.1.52), encoded by SER1 [YOR184W].
- O-phospho-4-hydroxy-L-threonine_C4H10NO7P → phosphate_H3O4P + 4-hydroxy-L-threonine_C4H9NO4 in the cytoplasm. Threonine synthase (EC 4.2.3.1), encoded by THR4 [YCR053W].
- pyridoxine_C8H11NO3 + oxygen ⇌ hydrogen peroxide_H2O2 + pyridoxal_C8H9NO3 in the cytoplasm. Pyridoxamine 5'-phosphate oxidase (EC 1.4.3.5), encoded by PDX3 [YBR035C].
- pyridoxine 5'-phosphate_C8H12NO6P + oxygen ⇌ hydrogen peroxide_H2O2 + pyridoxal 5'-phosphate_C8H10NO6P in the cytoplasm. Pyridoxamine 5'-phosphate oxidase (EC 1.4.3.5), encoded by PDX3 [YBR035C].
- pyridoxal_C8H9NO3 + NH3_H3N + oxygen ⇌ pyridoxamine_C8H12N2O2 + hydrogen peroxide_H2O2 in the cytoplasm. Pyridoxamine 5'-phosphate oxidase (EC 1.4.3.5), encoded by PDX3 [YBR035C].
- pyridoxamine_C8H12N2O2 + ATP_C10H16N5O13P3 → pyridoxamine 5'-phosphate_C8H13N2O5P + ADP_C10H15N5O10P2 in the cytoplasm. Pyridoxine kinase (EC 2.7.1.35), no gene assigned.
- pyridoxamine 5'-phosphate_C8H13N2O5P → pyridoxamine_C8H12N2O2 + phosphate_H3O4P in the cytoplasm. Hypothetical enzyme (EC 3.1.3.-), no gene assigned.
- pyridoxamine 5'-phosphate_C8H13N2O5P + oxygen → hydrogen peroxide_H2O2 + pyridoxal 5'-phosphate_C8H10NO6P + NH3_H3N in the cytoplasm. Pyridoxamine 5'-phosphate oxidase (EC 1.4.3.5), encoded by PDX3 [YBR035C].
- pyridoxal_C8H9NO3 + ATP_C10H16N5O13P3 → pyridoxal 5'-phosphate_C8H10NO6P + ADP_C10H15N5O10P2 in the cytoplasm. Pyridoxine kinase (EC 2.7.1.35), encoded by BUD16 [YEL029C] or BUD17 [YNR027W].
- pyridoxine_C8H11NO3 + ATP_C10H16N5O13P3 → pyridoxine 5'-phosphate_C8H12NO6P + ADP_C10H15N5O10P2 in the cytoplasm. Pyridoxine kinase (EC 2.7.1.35), no gene assigned.

Genes: BUD16, BUD17, SER1, PDX3, THR4